GPR132: pathway-derived functional interactions
Reactome functional interaction network. Organism: Homo sapiens.

GPR132 is acted on by [catalysis, shared input] CYSLTR1, CYSLTR2.
GPR132 is acted on by [expression control] MYC, NFKB1, RAD21, STAT1, STAT3.
GPR132 is functionally linked, without direction, to [same complex, shared input] GNA11, GNA14, GNA15, GNAQ, GNB1, GNG2.